3-deazaguanine
Homo sapiens, Comparative Toxicogenomics Database, MeSH C010567

Interactions in context:
- XIAP protein results in increased susceptibility to 3-deazaguanine (PMID 10815900)
